MNXR169531: N-terminal methionine N(alpha)-acetyltransferase NatE

Reaction: N-terminal L-methionyl-L-lysyl-[protein] + acetyl-CoA = N-terminal N(alpha)-acetyl-L-methionyl-L-lysyl-[protein] + CoA
Not balanced or not checked.
Compounds:
- N-terminal L-methionyl-L-lysyl-[protein] (MNXM1090547; rheaG:12734)
- acetyl-CoA (MNXM1104266; chebi:57288), C23H34N7O17P3S, charge -4, SMILES CC(=O)SCCNC(=O)CCNC(=O)[C@H](O)C(C)(C)COP(=O)([O-])OP(=O)([O-])OC[C@H]1O[C@@H](N2C=NC3=C2N=CN=C3N)[C@H](O)[C@@H]1OP(=O)([O-])[O-]
- N-terminal N(alpha)-acetyl-L-methionyl-L-lysyl-[protein] (MNXM1090548; rheaG:12735)
- CoA (MNXM727276; chebi:57287), C21H32N7O16P3S, charge -4, SMILES CC(C)(COP(=O)([O-])OP(=O)([O-])OC[C@H]1O[C@@H](N2C=NC3=C2N=CN=C3N)[C@H](O)[C@@H]1OP(=O)([O-])[O-])[C@@H](O)C(=O)NCCC(=O)NCCS
EC numbers: 2.3.1.258 (N-terminal methionine N(alpha)-acetyltransferase NatE)

The same reaction in each source database:
- Rhea 50580: N-terminal L-methionyl-L-lysyl-[protein] + acetyl-CoA = N-terminal N(alpha)-acetyl-L-methionyl-L-lysyl-[protein] + CoA + H(+)
